CILP: pathway-derived functional interactions
Reactome functional interaction network. Organism: Homo sapiens.

- CILP inhibits (-) [inhibition] IGF1, IGF1R, IGF2.
- CILP is acted on by [expression control] ESR1.